Reaction: UDP (MNXM1102130) + G00159 (MNXM9256) = UDP-D-glucuronate (MNXM1104892) + G00158 (MNXM9285)
Not balanced or not checked.

The same reaction in each source database:
- KEGG: UDP-D-glucuronate + G00158 <=> UDP + G00159

Names: N-acetylgalactosaminyl-proteoglycan 3-beta-glucuronosyltransferase
EC numbers: 2.4.1.226 (N-acetylgalactosaminyl-proteoglycan 3-beta-glucuronosyltransferase)
Source identifiers: KEGG R05931
MetaNetX MNXR109953
